microRNA: hsa-miR-660-5p
Species: Homo sapiens
Database: miRTarBase
Content: experimentally tested microRNA to target interactions; genes are those of the organism named

Repressed targets with strong evidence (4):
- ALOX15 (arachidonate 15-lipoxygenase): Luciferase reporter assay, Western blotting, qRT-PCR, Immunofluorescence (site AUGGG); PMID 37425043
- SAA1 (serum amyloid A1): Luciferase reporter assay, Western blotting, Microarray, qRT-PCR (site GGGGAGAGGGUACACAAUGGGUA); PMID 31907065
- SMARCA5 (SNF2 related chromatin remodeling ATPase 5): Luciferase reporter assay, qRT-PCR, Western blotting (site GAACAUUGCUAAAAAAUGGGUA); PMID 32022430
- TFCP2 (transcription factor CP2): Luciferase reporter assay, qRT-PCR, Western blot (site UUUUUCUUAUAUAAAAAUGGGUA, UUUUUCUUUAUAAAAUUACCCAU); PMID 28252173

Weak evidence from CLASH, PMID 23622248 (1):
- HUWE1 (HECT, UBA and WWE domain containing E3 ubiquitin protein ligase 1)

Weak evidence from HITS-CLIP, PMID 19536157 (2):
CERS4, ATP13A4

Weak evidence from HITS-CLIP, PMID 23313552 (2):
- ADM (adrenomedullin)
- ARHGEF12 (Rho guanine nucleotide exchange factor 12)

Weak evidence from HITS-CLIP, PMID 23824327 (12):
PCSK2 MED28 ARL4C HNRNPA1 FAM221B LANCL3 ZHX1 SMN1 CERT1 ABCA12 MYOCD SMN2

Weak evidence from PAR-CLIP, HITS-CLIP, PMID 21572407 (1):
- WNK3 (WNK lysine deficient protein kinase 3)

Weak evidence from PAR-CLIP, PMID 20371350 (5):
- E2F3 (E2F transcription factor 3)
- EIF1 (eukaryotic translation initiation factor 1)
- CCDC47 (coiled-coil domain containing 47)
- YWHAH (tyrosine 3-monooxygenase/tryptophan 5-monooxygenase activation protein eta)
- YTHDF1 (YTH N6-methyladenosine RNA binding protein F1)

Weak evidence from PAR-CLIP, PMID 21572407 (3):
- ENPP5 (ectonucleotide pyrophosphatase/phosphodiesterase family member 5)
- FBXO28 (F-box protein 28)
- MED10 (mediator complex subunit 10)

Weak evidence from PAR-CLIP, PMID 22012620 (5):
- TMLHE (trimethyllysine hydroxylase, epsilon)
- SEC22C (SEC22 homolog C, vesicle trafficking protein)
- C1orf56 (chromosome 1 open reading frame 56)
- UBA6 (ubiquitin like modifier activating enzyme 6)
- GALNT7 (polypeptide N-acetylgalactosaminyltransferase 7)

Weak evidence from PAR-CLIP, PMID 22100165 (2):
CRIPT, XRRA1

Weak evidence from PAR-CLIP, PMID 23446348 (8):
PMAIP1 MECP2 BZW1 UBE2K NUP50 NAP1L1 XKR7 ARK2N

Weak evidence from PAR-CLIP, PMID 23592263 (4):
- STARD7 (StAR related lipid transfer domain containing 7)
- UGCG (UDP-glucose ceramide glucosyltransferase)
- MYH11 (myosin heavy chain 11)
- ZFYVE26 (zinc finger FYVE-type containing 26)

Weak evidence from PAR-CLIP, PMID 23708386 (2):
- C2CD4B (C2 calcium dependent domain containing 4B)
- DYNLL2 (dynein light chain LC8-type 2)

Weak evidence from PAR-CLIP, PMID 26701625 (1):
CDK2

Weak evidence from PAR-CLIP, PMID 27292025 (1):
DCBLD2
